MNXR206332: reaction in the MetaNetX namespace

Reaction: prostaglandin I2(1-) = prostaglandin H2
Mass and charge balanced.

The same reaction in each source database:
- VMH PGISr: prostaglandin H2(1-) => prostaglandin I2(1-)
